Trdmt1 (MGI:MGI:1274787)
GO-CAM causal activity model. Organism: Mus musculus.

Annotated activities:
- Trdmt1 acts causally upstream of or within tRNA methylation [PMID 16424344]
- Trdmt1 has tRNA methyltransferase activity [PMID 16424344]
Other statements:
- Trdmt1 (located in cytoplasm) [PMID 16424344]